CXCR3-mediated signaling events (part 2 of 2)
Source: NCI Pathway Interaction Database, through Pathway Commons. Organism: Homo sapiens.
These relations were computed from reaction records, so a cited paper may support only one of the underlying steps.

Network:
- PDPK1 changes the state of AKT1 [PMID 7637810, 8524413, 8617294, 8978681, 9065430, 9094314 and 1405 more].
- PF4 changes the state of CALM1, CALM2, CALM3 [PMID 1313429, 1708307, 3919143, 7683662, 7750573, 8125934 and 36 more]; CAMK2A [PMID 1313429, 1708307, 3919143, 7683662, 7750573, 8125934 and 37 more]; CSNK1A1, NFATC3 [PMID 1313429, 1708307, 3919143, 7683662, 7750573, 8125934 and 34 more]; FKBP1A [PMID 1313429, 1708307, 1715244, 3919143, 7683662, 7750573 and 34 more]; GNAI1, GNAI2, GNAI3, GNAO1, GNAZ, GNB1, GNG2 [PMID 18174362]; MAPK1, MAPK3 [PMID 1313429, 1330321, 1708307, 3919143, 7683662, 7750573 and 106 more]; NFATC2 [PMID 1313429, 1708307, 3919143, 7683662, 7750573, 8125934 and 37 more]; NOS3 [PMID 1313429, 1708307, 3919143, 7683662, 7750573, 8125934 and 34 more]; PPP3CB [PMID 1313429, 1708307, 3919143, 7683662, 7750573, 8125934 and 33 more]; PRKCA [PMID 1313429, 1708307, 3919143, 7683662, 7750573, 8125934 and 42 more]; PRKCB [PMID 1313429, 1708307, 3919143, 7683662, 7750573, 8125934 and 37 more]; PRKCD [PMID 1313429, 1708307, 3919143, 7683662, 7750573, 8125934 and 35 more]; PRKCG [PMID 1313429, 1708307, 3919143, 7683662, 7750573, 8125934 and 34 more]; PRRT2 [PMID 1313429, 1708307, 3919143, 7683662, 7750573, 8125934 and 34 more]; PTK2B [PMID 1313429, 1708307, 3919143, 7683662, 7750573, 8125934 and 35 more]; PTK2 [PMID 1313429, 1708307, 3919143, 7683662, 7750573, 8125934 and 34 more]; RASGRP2 [PMID 1313429, 1708307, 3919143, 7683662, 7750573, 8125934 and 35 more]; SPHK1 [PMID 1313429, 1708307, 3919143, 7683662, 7750573, 8125934 and 34 more].
- PIK3CA changes the state of ABI1 [PMID 1374684, 1381348, 1652056, 2466336, 2833705, 7543144 and 164 more]; ABI2, WASF1 [PMID 1374684, 1381348, 1652056, 2466336, 2833705, 7543144 and 152 more]; ADAP1 [PMID 1652056, 7982920, 8052307, 8744948, 9029085, 9307042 and 26 more]; AKT1 [PMID 1374684, 1381348, 1652056, 2466336, 2833705, 7543144 and 701 more]; AKT2 [PMID 1374684, 1381348, 1652056, 2466336, 2833705, 7543144 and 152 more]; AKT3 [PMID 1374684, 1381348, 1652056, 2466336, 2833705, 7543144 and 145 more]; APC, ARHGEF4 [PMID 1652056, 7982920, 8052307, 8744948, 9029085, 9307042 and 26 more]; ARAP3 [PMID 1652056, 7982920, 8052307, 8744948, 9029085, 9307042 and 26 more]; ARF6 [PMID 1652056, 7982920, 8052307, 8744948, 9029085, 9307042 and 40 more]; BRK1, CYFIP2, NCKAP1, WASF2 [PMID 1374684, 1381348, 1652056, 2466336, 2833705, 7543144 and 160 more]; BTK [PMID 1374684, 1381348, 1652056, 2466336, 2833705, 7543144 and 164 more]; CYTH1 [PMID 1652056, 7982920, 8052307, 8744948, 9029085, 9072969 and 27 more]; CYTH2 [PMID 1652056, 7982920, 8052307, 8744948, 9029085, 9072969 and 29 more]; CYTH3 [PMID 1652056, 7982920, 8052307, 8744948, 9029085, 9072969 and 30 more]; DOK1 [PMID 1652056, 7982920, 8052307, 8744948, 9029085, 9307042 and 27 more]; EPS8 [PMID 1652056, 7982920, 8052307, 8744948, 9029085, 9307042 and 31 more]; GAB1 [PMID 1374684, 1381348, 1652056, 2466336, 2833705, 7543144 and 148 more]; GSN [PMID 1652056, 7982920, 8052307, 8744948, 9029085, 9307042 and 25 more]; HRAS [PMID 1549362, 1652056, 2116237, 2121370, 2833817, 7637787 and 57 more]; ITK [PMID 1374684, 1381348, 1652056, 2466336, 2833705, 7543144 and 148 more]; MTOR [PMID 1652056, 7982920, 8052307, 8744948, 9029085, 9307042 and 29 more]; PDPK1 [PMID 1374684, 1381348, 1652056, 2466336, 2833705, 7543144 and 148 more]; RAC1 [PMID 1374684, 1381348, 1652056, 2466336, 2833705, 7543144 and 277 more]; SGK1 [PMID 1652056, 7982920, 8052307, 8744948, 9029085, 9307042 and 27 more]; SOS1 [PMID 1374684, 1381348, 1652056, 2466336, 2833705, 7543144 and 168 more]; VAV2 [PMID 1374684, 1381348, 1652056, 2466336, 2833705, 7543144 and 157 more].
- PIK3CB changes the state of ABI1 [PMID 1374684, 1381348, 1652056, 2466336, 2833705, 7543144 and 163 more]; ABI2, WASF1 [PMID 1374684, 1381348, 1652056, 2466336, 2833705, 7543144 and 151 more]; ADAP1 [PMID 1652056, 7982920, 8052307, 9029085, 9307042, 9593664 and 24 more]; AKT1 [PMID 1374684, 1381348, 1652056, 2466336, 2833705, 7543144 and 185 more]; AKT2 [PMID 1374684, 1381348, 1652056, 2466336, 2833705, 7543144 and 149 more]; AKT3 [PMID 1374684, 1381348, 1652056, 2466336, 2833705, 7543144 and 144 more]; APC, ARHGEF4 [PMID 1652056, 7982920, 8052307, 9029085, 9307042, 9593664 and 24 more]; ARAP3 [PMID 1652056, 7982920, 8052307, 9029085, 9307042, 9593664 and 24 more]; ARF6 [PMID 1652056, 7982920, 8052307, 9029085, 9307042, 9593664 and 27 more]; BRK1, CYFIP2, NCKAP1, WASF2 [PMID 1374684, 1381348, 1652056, 2466336, 2833705, 7543144 and 159 more]; BTK [PMID 1374684, 1381348, 1652056, 2466336, 2833705, 7543144 and 159 more]; CYTH1 [PMID 1652056, 7982920, 8052307, 9029085, 9072969, 9307042 and 25 more]; CYTH2 [PMID 1652056, 7982920, 8052307, 9029085, 9072969, 9307042 and 27 more]; CYTH3 [PMID 1652056, 7982920, 8052307, 9029085, 9072969, 9307042 and 28 more]; DOK1 [PMID 1652056, 7982920, 8052307, 9029085, 9307042, 9593664 and 25 more]; EPS8 [PMID 1652056, 7982920, 8052307, 9029085, 9307042, 9593664 and 29 more]; GAB1 [PMID 1374684, 1381348, 1652056, 2466336, 2833705, 7543144 and 147 more]; GSN [PMID 1652056, 7982920, 8052307, 8744948, 9029085, 9307042 and 24 more]; HRAS [PMID 1549362, 1652056, 2116237, 2121370, 2833817, 7637787 and 55 more]; ITK [PMID 1374684, 1381348, 1652056, 2466336, 2833705, 7543144 and 147 more]; MTOR [PMID 1652056, 7982920, 8052307, 9029085, 9307042, 9593664 and 27 more]; PDPK1 [PMID 1374684, 1381348, 1652056, 2466336, 2833705, 7543144 and 147 more]; PIK3CA [PMID 1652056, 7982920, 8052307, 9029085, 9307042, 9593664 and 23 more]; RAC1 [PMID 1374684, 1381348, 1652056, 2466336, 2833705, 7543144 and 194 more]; SGK1 [PMID 1652056, 7982920, 8052307, 9029085, 9307042, 9593664 and 25 more]; SOS1 [PMID 1374684, 1381348, 1652056, 2466336, 2833705, 7543144 and 167 more]; VAV2 [PMID 1374684, 1381348, 1652056, 2466336, 2833705, 7543144 and 155 more].
- PIK3R1 changes the state of ABI1 [PMID 1372019, 1374684, 1381348, 1652056, 2466336, 2833705 and 169 more]; ABI2, WASF1 [PMID 1372019, 1374684, 1381348, 1652056, 2466336, 2833705 and 157 more]; ADAP1 [PMID 1652056, 7982920, 8052307, 8744948, 9029085, 9307042 and 26 more]; AKT1 [PMID 1372019, 1374684, 1381348, 1652056, 2466336, 2833705 and 1447 more]; AKT2 [PMID 1372019, 1374684, 1381348, 1652056, 2466336, 2833705 and 157 more]; AKT3 [PMID 1372019, 1374684, 1381348, 1652056, 2466336, 2833705 and 150 more]; APC, ARHGEF4 [PMID 1652056, 7982920, 8052307, 8744948, 9029085, 9307042 and 26 more]; ARAP3 [PMID 1652056, 7982920, 8052307, 8744948, 9029085, 9307042 and 26 more]; ARF6 [PMID 1652056, 7982920, 8052307, 8744948, 9029085, 9307042 and 40 more]; BRK1, CYFIP2, NCKAP1, WASF2 [PMID 1372019, 1374684, 1381348, 1652056, 2466336, 2833705 and 165 more]; BTK [PMID 1372019, 1374684, 1381348, 1652056, 2466336, 2833705 and 169 more]; CYTH1 [PMID 1652056, 7982920, 8052307, 8744948, 9029085, 9072969 and 27 more]; CYTH2 [PMID 1652056, 7982920, 8052307, 8744948, 9029085, 9072969 and 29 more]; CYTH3 [PMID 1652056, 7982920, 8052307, 8744948, 9029085, 9072969 and 30 more]; DOK1 [PMID 1652056, 7982920, 8052307, 8744948, 9029085, 9307042 and 27 more]; EPS8 [PMID 1652056, 7982920, 8052307, 8744948, 9029085, 9307042 and 31 more]; GAB1 [PMID 1372019, 1374684, 1381348, 1652056, 2466336, 2833705 and 153 more]; GSN, PIK3CA [PMID 1652056, 7982920, 8052307, 8744948, 9029085, 9307042 and 25 more]; HRAS [PMID 1549362, 1652056, 2116237, 2121370, 2833817, 7637787 and 57 more]; ITK [PMID 1372019, 1374684, 1381348, 1652056, 2466336, 2833705 and 153 more]; MTOR [PMID 1652056, 7982920, 8052307, 8744948, 9029085, 9307042 and 29 more]; PDPK1 [PMID 1372019, 1374684, 1381348, 1652056, 2466336, 2833705 and 153 more]; RAC1 [PMID 1372019, 1374684, 1381348, 1652056, 2466336, 2833705 and 351 more]; SGK1 [PMID 1652056, 7982920, 8052307, 8744948, 9029085, 9307042 and 27 more]; SOS1 [PMID 1372019, 1374684, 1381348, 1652056, 2466336, 2833705 and 173 more]; VAV2 [PMID 1372019, 1374684, 1381348, 1652056, 2466336, 2833705 and 162 more].
- PRKCA changes the state of MAPK1, MAPK3 [PMID 1330321, 7898932, 7992057, 8223433, 8226933, 8248196 and 70 more].
- RAF1 changes the state of MAP2K1 [PMID 1330321, 7565670, 7565795, 7706312, 7731720, 7731726 and 200 more]; MAP2K2 [PMID 7565670, 7565795, 7706312, 7731720, 7760801, 7760835 and 78 more]; MAPK1, MAPK3 [PMID 1330321, 3287375, 7898932, 7992057, 8223433, 8226933 and 103 more].
- RICTOR changes the state of AKT1 [PMID 9736715, 10570282, 10574698, 10949937, 11136732, 11313365 and 28 more].
- SOS1 changes the state of ABI1, BRK1, CYFIP2, NCKAP1, WASF2 [PMID 1374684, 1381348, 1652056, 2466336, 2833705, 7543144 and 159 more]; ABI2, WASF1 [PMID 1374684, 1381348, 1652056, 2466336, 2833705, 7543144 and 151 more]; ADAP1 [PMID 1652056, 7982920, 8052307, 9029085, 9307042, 9593664 and 24 more]; AKT1 [PMID 1374684, 1381348, 1652056, 2466336, 2833705, 7543144 and 193 more]; AKT2 [PMID 1374684, 1381348, 1652056, 2466336, 2833705, 7543144 and 149 more]; AKT3 [PMID 1374684, 1381348, 1652056, 2466336, 2833705, 7543144 and 144 more]; APC, ARHGEF4 [PMID 1652056, 7982920, 8052307, 9029085, 9307042, 9593664 and 24 more]; ARAP3 [PMID 1652056, 7982920, 8052307, 9029085, 9307042, 9593664 and 24 more]; ARF6 [PMID 1652056, 7982920, 8052307, 9029085, 9307042, 9593664 and 27 more]; BTK [PMID 1374684, 1381348, 1652056, 2466336, 2833705, 7518558 and 152 more]; CYTH1 [PMID 1652056, 7982920, 8052307, 9029085, 9072969, 9307042 and 25 more]; CYTH2 [PMID 1652056, 7982920, 8052307, 9029085, 9072969, 9307042 and 27 more]; CYTH3 [PMID 1652056, 7982920, 8052307, 9029085, 9072969, 9307042 and 28 more]; DOK1 [PMID 1652056, 7982920, 8052307, 9029085, 9307042, 9593664 and 26 more]; GAB1 [PMID 1374684, 1381348, 1652056, 2466336, 2833705, 7543144 and 147 more]; GSN [PMID 1652056, 7982920, 8052307, 8744948, 9029085, 9307042 and 24 more]; HRAS [PMID 1371879, 1377053, 1379346, 1460037, 1532814, 1549362 and 261 more]; ITK [PMID 1652056, 7518558, 7982920, 8052307, 8629002, 8630736 and 29 more]; KRAS [PMID 1371879, 1377053, 1460037, 1532814, 1569084, 1604323 and 153 more]; MTOR [PMID 1614535, 1652056, 7982920, 8052307, 9029085, 9307042 and 30 more]; NRAS [PMID 1371879, 1377053, 1460037, 1532814, 1569084, 1604323 and 150 more]; PDPK1 [PMID 1374684, 1381348, 1652056, 2466336, 2833705, 7543144 and 146 more]; PIK3CA [PMID 1375946, 1381348, 1652056, 1718989, 7499247, 7513258 and 55 more]; RAC1 [PMID 1374684, 1381348, 1652056, 2466336, 2833705, 7479768 and 369 more]; SGK1 [PMID 1652056, 7982920, 8052307, 9029085, 9307042, 9593664 and 25 more]; VAV2 [PMID 1374684, 1381348, 1652056, 2466336, 2833705, 7543144 and 145 more].
- SRC changes the state of ABI1 [PMID 1374684, 1381348, 1652056, 2466336, 2833705, 7543144 and 163 more]; ABI2 [PMID 1374684, 1381348, 1652056, 2466336, 2833705, 7543144 and 151 more]; ADAP1 [PMID 1652056, 7982920, 8052307, 9029085, 9307042, 9593664 and 24 more]; AKT1 [PMID 1374684, 1381348, 1652056, 2466336, 2833705, 7543144 and 192 more]; AKT2 [PMID 1374684, 1381348, 1652056, 2466336, 2833705, 7543144 and 152 more]; AKT3 [PMID 1374684, 1381348, 1652056, 2466336, 2833705, 7543144 and 147 more]; APC [PMID 1652056, 7982920, 8052307, 9029085, 9307042, 9593664 and 24 more]; ARAP3 [PMID 1652056, 7982920, 8052307, 9029085, 9307042, 9593664 and 24 more]; ARF6 [PMID 1652056, 7982920, 8052307, 9029085, 9307042, 9417041 and 39 more]; ARHGEF4 [PMID 1652056, 7982920, 8052307, 9029085, 9307042, 9593664 and 25 more]; BRK1, CYFIP2, NCKAP1, WASF2 [PMID 1374684, 1381348, 1652056, 2466336, 2833705, 7543144 and 159 more]; BTK [PMID 1374684, 1381348, 1652056, 2466336, 2833705, 7543144 and 159 more]; CYTH1 [PMID 1652056, 7982920, 8052307, 9029085, 9072969, 9307042 and 25 more]; CYTH2 [PMID 1652056, 7982920, 8052307, 9029085, 9072969, 9307042 and 27 more]; CYTH3 [PMID 1652056, 7982920, 8052307, 9029085, 9072969, 9307042 and 28 more]; DOK1 [PMID 1652056, 7982920, 8052307, 9029085, 9307042, 9593664 and 47 more]; EPS8 [PMID 1652056, 7982920, 8052307, 9029085, 9307042, 9593664 and 52 more]; GAB1 [PMID 1374684, 1381348, 1652056, 2466336, 2833705, 7543144 and 202 more]; GSN [PMID 1652056, 7982920, 8052307, 8744948, 9029085, 9307042 and 27 more]; HRAS [PMID 1379346, 1549362, 1604323, 1652056, 1708307, 2116237 and 169 more]; ITK [PMID 1374684, 1381348, 1652056, 2466336, 2833705, 7543144 and 147 more]; KRAS [PMID 1604323, 1708307, 7542586, 7898932, 8125934, 8223433 and 82 more]; MTOR [PMID 1652056, 7982920, 8052307, 9029085, 9307042, 9593664 and 27 more]; NRAS [PMID 1379346, 1604323, 1708307, 7542586, 7898932, 8125934 and 87 more]; PDPK1 [PMID 1374684, 1381348, 1652056, 2466336, 2833705, 7543144 and 154 more]; PIK3CA [PMID 1652056, 7982920, 8052307, 9029085, 9307042, 9593664 and 35 more]; RAC1 [PMID 1374684, 1381348, 1652056, 2466336, 2833705, 7479768 and 323 more]; SGK1 [PMID 1652056, 7982920, 8052307, 9029085, 9307042, 9593664 and 25 more]; SOS1 [PMID 1374684, 1381348, 1652056, 2466336, 2833705, 7543144 and 167 more]; VAV2 [PMID 1374684, 1381348, 1652056, 2466336, 2833705, 7543144 and 164 more].
- SRC changes the state of WASF1 [PMID 1374684, 1381348, 1652056, 2466336, 2833705, 7543144 and 152 more].
- Each of ARF6, GNAI1, GNAI2, GNAI3, GNAO1, GNAZ, PRKCA, PRKCB, PRRT2, SOS1 controls phosphorylation of MAPK1, MAPK3 [PMID 1330321, 7898932, 7992057, 8223433, 8226933, 8248196 and 68 more].
- Each of CXCL10, CXCL11, CXCL9, CXCR3, PF4 controls phosphorylation of MAP2K3, MAP2K6 [PMID 7592586, 11175814, 11238375, 11304531, 11309380, 12213961 and 4 more].
- Each of GNB1, GNG2 controls phosphorylation of MAPK11, MAPK14 [PMID 7592586, 8636072, 8798750, 9169478, 9362518, 10066828 and 12 more]; SRC [PMID 7513258, 10397732, 10675331, 11136732, 11257116, 11532961 and 14 more].
- HRAS controls phosphorylation of RAF1 [PMID 1386920, 1639773, 1708096, 1990291, 1996324, 7760835 and 23 more].
- Each of KRAS, NRAS controls phosphorylation of RAF1 [PMID 1386920, 1639773, 1708096, 1990291, 1996324, 7760835 and 20 more].
- MAP2K1 controls phosphorylation of MAPK1 [PMID 1330321, 1381507, 7559390, 7651428, 7898932, 7992057 and 938 more]; MAPK3 [PMID 1330321, 1381507, 1835084, 7535768, 7559390, 7651428 and 1060 more].
- MAP2K2 controls phosphorylation of MAPK1 [PMID 1330321, 1381507, 7559390, 7651428, 7898932, 7992057 and 110 more]; MAPK3 [PMID 1330321, 1381507, 1835084, 7535768, 7559390, 7651428 and 1059 more].
- MAP2K3 controls phosphorylation of MAPK11 [PMID 7535770, 7592586, 8622669, 8636072, 8798750, 9169478 and 28 more]; MAPK14 [PMID 7535770, 7592586, 7693711, 7839144, 7914033, 7997261 and 397 more].
- MAP2K6 controls phosphorylation of MAPK11 [PMID 7535770, 7592586, 7693711, 8622669, 8633070, 8636072 and 35 more]; MAPK14 [PMID 7535770, 7592586, 7693711, 7839144, 7914033, 7997261 and 403 more].
- Each of MAPKAP1, MLST8 controls phosphorylation of AKT1 [PMID 10570282, 11136732, 12167717, 12682230, 12750173, 15262962 and 17 more].
- MTOR controls phosphorylation of AKT1 [PMID 8978681, 9228007, 9445477, 9690513, 9722592, 10377409 and 1277 more].
- PDPK1 controls phosphorylation of AKT1 [PMID 7637810, 8524413, 8617294, 8978681, 9065430, 9094314 and 1399 more].
- RAC1 controls phosphorylation of MAPK11, MAPK14 [PMID 7592586, 8636072, 8798750, 9169478, 9362518, 10066828 and 12 more].
- RAF1 controls phosphorylation of MAP2K1 [PMID 1330321, 7706312, 7731720, 7731726, 7760835, 7898932 and 163 more]; MAP2K2 [PMID 7706312, 7731720, 7760835, 7898932, 8223433, 8607979 and 39 more]; MAPK1, MAPK3 [PMID 1330321, 7898932, 7992057, 8223433, 8226933, 8248196 and 70 more].
- RICTOR controls phosphorylation of AKT1 [PMID 9736715, 10570282, 10574698, 10949937, 11136732, 11313365 and 27 more].
- Each of ARRB1, DNM1 controls transport of CXCL10, CXCR3 [PMID 15150261].
- PDPK1 controls transport of AKT1 [PMID 8524413, 8617294, 8978681, 9065430, 9094314, 9108028 and 28 more].
- Found in complexes with one another: CXCR3, GNAI2, GNB1, GNG2 [PMID 7972043, 9238069, 10518015, 15782186, 16099817, 16172123 and 3 more].
- Found in complexes with one another: CCL11, CXCR3.
- Found in complexes with one another: CXCL10, CXCR3.
- Found in complexes with one another: CXCL11, CXCR3.
- Found in complexes with one another: CXCL13, CXCR3.
- Found in complexes with one another: CXCL9, CXCR3.
- Found in complexes with one another: CXCR3, PF4.
- Found in complexes with one another: GNAI1, GNB1, GNG2 [PMID 25733868].
- Found in complexes with one another: GNAI3, GNB1, GNG2.
- Found in complexes with one another: GNAO1, GNB1, GNG2.
- Found in complexes with one another: GNAZ, GNB1, GNG2.
- Found in complexes with one another: MAPKAP1, MLST8, MTOR, RICTOR [PMID 12718876, 14681455, 15268862, 15467718, 15718470, 17041623 and 15 more].
- Found in complexes with one another: PIK3CA, PIK3R1 [PMID 10372961, 10508235, 11114738, 13678960, 14681455, 15689573 and 7 more].
- Found in complexes with one another: PIK3CB, PIK3R1 [PMID 10372961, 10508235, 11114738, 13678960, 14681455, 15689573 and 7 more].